# MTMR1
Type: protein
Organism: Homo sapiens
Identifier: Q13613
Protein name: Phosphatidylinositol-3-phosphate phosphatase MTMR1

Targets:
1. MTMR1 up-regulates the quantity of 1-phosphatidyl-1D-myo-inositol 5-phosphate(3-) (small molecule) by chemical modification. PMID 18429927
2. MTMR1 down-regulates the quantity of 1-phosphatidyl-1D-myo-inositol 3,5-bisphosphate(5-) (small molecule) by chemical modification. PMID 18429927